Data on one enzyme class from the literature (BRENDA) (part 2 of 2)
Reaction: proteolytic degradation of proteins

Sabatine, M.S.; Ploughman, L.; Simonsen, K.L.; Iakoubova, O.A.; Kirchgessner, T.G.; Ranade, K.; Tsuchihashi, Z.; Zerba, K.E.; Long, D.U.; Tong, C.H.; Packard, C.J.; Pfeffer, M.A.; Devlin, J.J.; Shepherd, J.; Campos, H.; Sacks, F.M.; Braunwald, E. Association between ADAMTS1 matrix metalloproteinase gene variation, coronary heart disease, and benefit of statin therapy (2008), Arterioscler. Thromb. Vasc. Biol., 28, 562-567.
Organisms: Homo sapiens
Application: medicine (in men not on pravastatin, those homozygous for the 227Pro allele of ADAMTS1 have a nearly 2-fold increased risk of coronary heart disease events compared with noncarriers. In this high-risk group, treatment with pravastatin is highly efficacious, reducing the odds of fatal coronary disease or nonfatal myocardial infarction by approximately 75%, as compared with 25% in noncarriers or heterozygotes)

Rodriguez-Manzaneque, J.C.; Carpizo, D.; Plaza-Calonge, M.d.e.l..C.; Torres-Collado, A.X.; Thai, S.N.; Simons, M.; Horowitz, A.; Iruela-Arispe, M.L. Cleavage of syndecan-4 by ADAMTS1 provokes defects in adhesion (2009), Int. J. Biochem. Cell Biol., 41, 800-810.
Organisms: Homo sapiens
Natural substrates and products: syndecan-4 + H2O -> ? (ADAMTS1 cleaves the ectodomain of syndecan-4. The shedding of syndecan-4 by ADAMTS1 disrupts cell adhesion and promotes cell migration)
Substrates and products: syndecan-4 + H2O -> ? (ADAMTS1 cleaves the ectodomain of syndecan-4)

Hatipoglu, O.F.; Hirohata, S.; Cilek, M.Z.; Ogawa, H.; Miyoshi, T.; Obika, M.; Demircan, K.; Shinohata, R.; Kusachi, S.; Ninomiya, Y. ADAMTS1 is a unique hypoxic early response gene expressed by endothelial cells (2009), J. Biol. Chem., 284, 16325-16333.
Organisms: Homo sapiens
Source tissue: HUVEC cell (ADAMTS1 is transiently induced by hypoxia in endothelial cells, its transcription is mediated by hypoxia-inducible factor-1 binding)

Diamantis, I.; Luethi, M.; Hoesli, M.; Reichen, J. Cloning of the rat ADAMTS-1 gene and its down regulation in endothelial cells in cirrhotic rats (2000), Liver, 20, 165-172.
Organisms: Rattus norvegicus
Source tissue: endothelial cell (down regulation in endothelial cells in cirrhotic rats)

Pockert, A.J.; Richardson, S.M.; Le Maitre, C.L.; Lyon, M.; Deakin, J.A.; Buttle, D.J.; Freemont, A.J.; Hoyland, J.A. Modified expression of the ADAMTS enzymes and tissue inhibitor of metalloproteinases 3 during human intervertebral disc degeneration (2009), Arthritis Rheum., 60, 482-491.
Organisms: Homo sapiens
Natural substrates and products: aggrecan + H2O -> ?
Activators (+): higher enzyme expression in degenerated intervertebral discs
Source tissue: annulus fibrosus disci intervertebralis; intervertebral disc; nucleus pulposus
pH optimum: 8 (assay at)

Hamel, M.G.; Ajmo, J.M.; Leonardo, C.C.; Zuo, F.; Sandy, J.D.; Gottschall, P.E. Multimodal signaling by the ADAMTSs (a disintegrin and metalloproteinase with thrombospondin motifs) promotes neurite extension (2008), Exp. Neurol., 210, 428-440.
Organisms: Homo sapiens
Substrates and products: brevican + H2O -> ? (assay at 37°C, 3 h, 25 nM recombinant ADAMTS)
Localisation: cell surface; extracellular
Temperature optimum: 37 °C (assay at)

Takizawa, M.; Yatabe, T.; Okada, A.; Chijiiwa, M.; Mochizuki, S.; Ghosh, P.; Okada, Y. Calcium pentosan polysulfate directly inhibits enzymatic activity of ADAMTS4 (aggrecanase-1) in osteoarthritic chondrocytes (2008), FEBS Lett., 582, 2945-2949.
Organisms: Homo sapiens
Substrates and products: aggrecan + H2O -> ? (2mg/ml, assay at 37°C, 16 h)
Source tissue: chondrocyte (humans with osteoarthritis)
Temperature optimum: 37 °C (assay at)

Demircan, K.; Gunduz, E.; Gunduz, M.; Beder, L.B.; Hirohata, S.; Nagatsuka, H.; Cengiz, B.; Cilek, M.Z.; Yamanaka, N.; Shimizu, K.; Ninomiya, Y. Increased mRNA expression of ADAMTS metalloproteinases in metastatic foci of head and neck cancer (2009), Head Neck, 10, 793-801.
Organisms: Homo sapiens
Activators (+): higher expression level in metastatic foci compared with corresponding primary tumor
Inhibitors (-): lower expression level in majority of primary tumors
Source tissue: head and neck squamous cell carcinoma cell line (primary tumor); lymph node (metastatic lymph node)

Hatipoglu, O.F.; Hirohata, S.; Yaykasli, K.O.; Cilek, M.Z.; Demircan, K.; Shinohata, R.; Yonezawa, T.; Oohashi, T.; Kusachi, S.; Ninomiya, Y. The 3-untranslated region of ADAMTS1 regulates its mRNA stability (2009), Acta Med. Okayama, 63, 79-85.
Organisms: Homo sapiens
Metals and ions: metalloproteinase
Expression: up-regulated (transiently expressed in the infarcted heart, when stimulated with tissue necrosis factor, the expression level of mRNA rapidly increases)
Cloning: 3'-untranslated region

Brown, H.M.; Dunning, K.R.; Robker, R.L.; Boerboom, D.; Pritchard, M.A.; Lane, M.; Russell, D.L. ADAMTS1 cleavage of versican mediates essential structural remodeling of the ovarian follicle and cumulus-oocyte matrix during ovulation in mice (2010), Biol. Reprod., 83, 549-557.
Organisms: Mus musculus
Substrates and products: versican + H2O -> ?
Metals and ions: metalloprotease
Source tissue: ovarian follicle

Curry, T.E. ADAMTS1 and versican: partners in ovulation and fertilization (2010), Biol. Reprod., 83, 505-506.
Organisms: Mus musculus
Substrates and products: versican + H2O -> ?
Metals and ions: secreted metalloendopeptidase
Source tissue: ovarian follicle

Gustavsson, H.; Tesan, T.; Jennbacken, K.; Kuno, K.; Damber, J.E.; Welen, K. ADAMTS1 alters blood vessel morphology and TSP1 levels in LNCaP and LNCaP-19 prostate tumors (2010), BMC Cancer, 10, 288.
Organisms: Homo sapiens
Function: physiological function (roles in angiogenesis and tumor biology, important regulatory factor of angiogenesis and tumor growth in prostate tumors)
Source tissue: LNCaP cell
Subunits: latent form 110000 Da, active form 87000 Da, Western blot analysis

Keightley, M.C.; Sales, K.J.; Jabbour, H.N. PGF2alpha-F-prostanoid receptor signalling via ADAMTS1 modulates epithelial cell invasion and endothelial cell function in endometrial cancer (2010), BMC Cancer, 10, 488.
Organisms: Homo sapiens
Metals and ions: metalloprotease
Expression: up-regulated (elevated ADAMTS1 expression in endometrial adenocarcinoma, PGF2alpha-FP signalling upregulates ADAMTS1 expression via a calmodulin-NFAT-dependent pathway)
Source tissue: endometrial adenocarcinoma cell

Casal, C.; Torres-Collado, A.X.; Plaza-Calonge, M.d.e.l..C.; Martino-Echarri, E.; Ramon Y Cajal, S.; Rojo, F.; Griffioen, A.W.; Rodriguez-Manzaneque, J.C. ADAMTS1 contributes to the acquisition of an endothelial-like phenotype in plastic tumor cells (2010), Cancer Res., 70, 4676-4686.
Organisms: Homo sapiens
Expression: in aggressive and highly plastic melanoma and Ewing sarcoma cells (up-regulated)

Guo, C.; Wang, Y.; Liang, H.; Zhang, J. ADAMTS-1 contributes to the antifibrotic effect of captopril by accelerating the degradation of type I collagen in chronic viral myocarditis (2010), Eur. J. Pharmacol., 629, 104-110.
Organisms: Mus musculus
Metals and ions: metalloproteinase

Lu, X.; Wang, Q.; Hu, G.; Van Poznak, C.; Fleisher, M.; Reiss, M.; Massague, J.; Kang, Y. ADAMTS1 and MMP1 proteolytically engage EGF-like ligands in an osteolytic signaling cascade for bone metastasis (2009), Genes Dev., 23, 1882-1894.
Organisms: Homo sapiens
Expression: overexpression promotes bone metastasis
Cloning: for overexpression experiments

Esselens, C.; Malapeira, J.; Colome, N.; Casal, C.; Rodriguez-Manzaneque, J.C.; Canals, F.; Arribas, J. The cleavage of semaphorin 3C induced by ADAMTS1 promotes cell migration (2010), J. Biol. Chem., 285, 2463-2473.
Organisms: Homo sapiens
Metals and ions: metalloprotease
Inhibitors (-): BB94
Cloning: expressed in MCF7TetOff neo cells

Hohberg, M.; Knoechel, J.; Hoffmann, C.J.; Chlench, S.; Wunderlich, W.; Alter, A.; Maroski, J.; Vorderwuelbecke, B.J.; Silva-Azevedo, L.D.; Knudsen, R.; Lehmann, R.; Fiedorowicz, K.; Bongrazio, M.; Nitsche, B.; Hoepfner, M.; Styp-Rekowska, B.; Pries, A.R.; Zakrzewicz, A. Expression of ADAMTS1 in endothelial cells is induced by shear stress and suppressed in sprouting capillaries (2011), J. Cell. Physiol., 226, 350-361.
Organisms: Homo sapiens
Expression: up-regulated (upregulated in endothelial cells by shear stress)
Source tissue: HCMEC cell; HUVEC cell

Yung, Y.; Maman, E.; Konopnicki, S.; Cohen, B.; Brengauz, M.; Lojkin, I.; Dal Canto, M.; Fadini, R.; Dor, J.; Hourvitz, A. ADAMTS-1: a new human ovulatory gene and a cumulus marker for fertilization capacity (2010), Mol. Cell. Endocrinol., 328, 104-108.
Organisms: Homo sapiens
Expression: up-regulated (luteinizing hormone/human chorionic gonadotropin (LH/hCG)-induced gene, follicle-size dependent)
Source tissue: granulosa cell

Hu, L.; Jonsson, K.B.; Andersen, H.; Edenro, A.; Bohlooly-Y, M.; Melhus, H.; Lind, T. Over-expression of Adamts1 in mice alters bone mineral density (2011), J. Bone Miner. Metab., 30, 304-311.
Organisms: Mus musculus
Natural substrates and products: Collagen type I + H2O -> ?
Function: physiological function (ADAMTS1 has an impact on bone mineral density and is a potent regulator of bone remodeling. Adamts1 induces parathyroid hormone levels in females and reduces osteocalcin levels in males)
Source tissue: bone; femur
Subunits: x * 115000, full-length Adamts1 protein, SDS-PAGE; x * 90000, mature secreted form of Adamts1 protein, SDS-PAGE
Molecular weight: 90000 Da (x * 90000, mature secreted form of Adamts1 protein, SDS-PAGE); 115000 Da (x * 115000, full-length Adamts1 protein, SDS-PAGE)

Fu, Y.; Nagy, J.A.; Brown, L.F.; Shih, S.C.; Johnson, P.Y.; Chan, C.K.; Dvorak, H.F.; Wight, T.N. Proteolytic cleavage of versican and involvement of ADAMTS-1 in VEGF-A/VPF-induced pathological angiogenesis (2011), J. Histochem. Cytochem., 59, 463-473.
Organisms: Mus musculus
Natural substrates and products: versican + H2O -> DPEAAE + ? (ADAMTS-1 cleaves versican at the Glu441-Ala442 bond to generate a 70000 Da fragment termed DPEAAE)
Activators (+): MMP-15 (activates ADAMTS-1)
Expression: up-regulated (ADAMTS-1 mRNA expression is strongly, indirectly and progressively upregulated over the period of 30 min to 16 h by vascular endothelial growth factor A)
Source tissue: endothelial cell (ADAMTS-1 is localized to developing mother vessel endothelial cells)
Subunits: x * 110000, pro-form, SDS-PAGE
Molecular weight: 110000 Da (x * 110000, pro-form, SDS-PAGE)

Sayasith, K.; Lussier, J.; Sirois, J. Molecular characterization and transcriptional regulation of a disintegrin and metalloproteinase with thrombospondin motif 1 (ADAMTS1) in bovine preovulatory follicles (2013), Endocrinology, 154, 2857-2869.
Organisms: Bos taurus
Expression: up-regulated (mRNA expression is increased by forskolin and overexpression of the catalytic subunit of protein kinase A,. Furthermore, treatment with a soluble epidermal growth factor induces mRNA expression in granulosa cells. The enzyme expression is increased at 6 to 24 hours after human chorionic gonadotropin in granulosa cells)
Source tissue: granulosa cell; ovarian follicle (preovulatory)

Inagaki, J.; Takahashi, K.; Ogawa, H.; Asano, K.; Faruk Hatipoglu, O.; Cilek, M.Z.; Obika, M.; Ohtsuki, T.; Hofmann, M.; Kusachi, S.; Ninomiya, Y.; Hirohata, S. ADAMTS1 inhibits lymphangiogenesis by attenuating phosphorylation of the lymphatic endothelial cell-specific VEGF receptor (2014), Exp. Cell Res., 323, 263-275.
Organisms: Homo sapiens
Function: physiological function (the enzyme inhibits cell proliferation, migration, and tube formation. The enzyme also inhibits vascular endothelial growth factor receptor 3 signaling under vascular endothelial growth factor-C stimulation)
Source tissue: HMVEC-dLy cell
Subunits: x * 87000, mature enzyme, SDS-PAGE; x * 87000, pro-enzyme, SDS-PAGE
Molecular weight: 87000 Da (x * 87000, mature enzyme, SDS-PAGE); 87000 Da (x * 87000, pro-enzyme, SDS-PAGE)

Hong-Brown, L.Q.; Brown, C.R.; Navaratnarajah, M.; Lang, C.H. Adamts1 mediates ethanol-induced alterations in collagen and elastin via a FoxO1-sestrin3-AMPK signaling cascade in myocytes (2015), J. Cell. Biochem., 116, 91-101.
Organisms: Mus musculus
Inhibitors (-): TIMP3
Function: malfunction (silencing of Adamts1 blocks the adverse effects of ethanol on collagen and elastin levels); metabolism (the enzyme is controlled by the FoxO1-sestrin 3-AMP-activated protein kinase signaling cascade and regulates ethanol-induced changes in collagen I and elastin levels)
Expression: up-regulated (incubation of myocytes with ethanol increases Adamt1 mRNA without changing the overall level of Adamts1 protein)
Source tissue: C2C12 cell; myocyte

Tola, E.N.; Koroglu, N.D.; Yalcin, S.E.; Oral, H.B. The role of serum ADAMTS-1 and aggrecan on polycystic ovary syndrome in adolescents and younger-aged females (2018), Arch. Gynecol. Obstet., 297, 487-493.
Organisms: Homo sapiens
Source tissue: blood serum; ovary
Application: medicine (mean serum ADAMTS-1 level is increased in adolescents and younger-aged females with polycystic ovary syndrome (PCOS) compared to ovulatory controls. An elevated ADAMTS-1 level is positive predictive of the diagnosis of PCOS with the best cut-off value of 2.5 ng/ml. A positive predictive role of ADAMTS-1 on the development of cardiovascular disease risk and insulin resistance is found among all patients. Serum ADAMTS-1 and aggrecan levels are significantly and positively correlated with each other)

Noriega-Guerra, H.; Cruz, M.C.; Ribeiro, P.R.L.; Strnadel, J.; Wang, H.; Klemke, R.L.; Jaeger, R.G.; Freitas, V.M. ADAMTS-1 disrupts HGF/c-MET signaling and HGF-stimulated cellular processes in fibrosarcoma (2018), Exp. Cell Res., 363, 271-282 .
Organisms: Homo sapiens
Function: physiological function (HT-1080 cells overexpressing ADAMTS-1 exhibit a significant decrease in cell proliferation and migration velocity, both in presence of hepatocyte growth factor. ADAMTS-1 overexpression disturbs c-Met activation upon hepatocyte growth factor stimulation. Downstream ERK1/2 and FAK signaling pathways are also influenced. ADAMTS-1 decreases the size of the fibrosarcospheres, both under normal conditions and in the presence of hepatocyte growth factor. In presence of hepatocyte growth factor, ADAMTS-1 overexpression in HT-1080 disrupts microtumors formation in vivo)
Source tissue: HEK-293T cell; HT-1080 cell

Pehlivan, S.; Gurses, M.S.; Ural, M.N.; Akyol, S.; Eren, F.; Turkmen Inanir, N.; Gulec, M.A.; Eren, B.; Fedakar, R.; Demircan, K.; Akyol, O. The Role of ADAMTS1 and versican in human myocardial infarction a postmortem study (2016), Lab. Med., 47, 205-212 .
Organisms: Homo sapiens
Source tissue: heart
Application: medicine (strong, diffuse staining is observed throughout myocardial tissue for ADAMTS1 both in individuals who died of myocardial infarction and a group who died of trauma. Among patients who died of myocardial infarction, no expression for ADAMTS1 is observed around fibrotic areas but slight staining in coagulative and necrotic zones)

Fernandez-Rodriguez, R.; Rodriguez-Baena, F.J.; Martino-Echarri, E.; Peris-Torres, C.; Del Carmen Plaza-Calonge, M.; Rodriguez-Manzaneque, J.C. Stroma-derived but not tumor ADAMTS1 is a main driver of tumor growth and metastasis (2016), Oncotarget, 7, 34507-34519 .
Organisms: Mus musculus
Application: medicine (syngeneic B16F1 melanoma model in wild type and ADAMTS1 knockout mice. Genetic deletion of ADAMTS1 in the host microenvironment results in a drastic decrease of tumor growth and metastasis. Reduced tumors in ADAMTS1 KO mice display a paradoxical increase in vascular density and vascular-related genes with an impaired vasculature, along with a minor infiltration of macrophages. ADAMTS1is involved in vascular sprouting, and melanoma xenografts show a relevant induction of its expression in stroma compartments)

Silva, S.V.; Lima, M.A.; Cella, N.; Jaeger, R.G.; Freitas, V.M. ADAMTS-1 is found in the nuclei of normal and tumoral breast cells (2016), PLoS ONE, 11, e0165061 .
Organisms: Homo sapiens
Localisation: extracellular; nucleolus; nucleus (ADAMTS-1 is present primarily in the nucleus and with a relatively homogeneous distribution in MCF-10A, MCF-7, and MDA-MB-231 cells.Substrate aggrecan is also found in the nuclei of MCF-10A cells, but not entirely colocalized with ADAMTS-1)
Source tissue: MCF-10A cell; MCF-7 cell; MDA-MB-231 cell

Aydos, O.S.; Yukselten, Y.; Ozkavukcu, S.; Sunguroglu, A.; Aydos, K. ADAMTS1 and ADAMTS5 metalloproteases produced by Sertoli cells a potential diagnostic marker in azoospermia (2019), Syst. Biol. Reprod. Med., 65, 29-38 .
Organisms: Homo sapiens
Source tissue: semen; Sertoli cell
Application: medicine (ADAMTS1, ADAMTS5 and follicle stimulating hormone receptors are expressed 2.56, 2.10, and 2.66fold less in Sertoli cells of NOA patients, than those of obstructive azoospermia. After recombinant follicle stimulating hormone is added onto Sertoli cell cultures of patients with nonobstructive azoospermia, their expression does not increase significantly and does not reach to levels of control group. Expression of ADAMTS1 and ADAMTS5 are insignificantly 1.03 and 1.1fold higher in obstructive azoospermia group, respectively. In the nonobstructive azoospermia group, their expressions are 1.70 and 1.96fold lower, respectively, when compared with the fertile control)

Peris-Torres, C.; Plaza-Calonge, M.D.C.; Lopez-Dominguez, R.; Dominguez-Garcia, S.; Barrientos-Duran, A.; Carmona-Saez, P.; Rodriguez-Manzaneque, J.C. Extracellular protease ADAMTS1 is required at early stages of human uveal melanoma development by inducing stemness and endothelial-like features on tumor cells (2020), Cancers (Basel), 12, 801.
Organisms: Homo sapiens
Function: physiological function (ADAMTS1 is required at early stages of human uveal melanoma development by inducing stemness and endothelial-like features on tumor cells)
Localisation: extracellular

Wang, S.; Zhang, J.; Wang, K.; Zhao, Y.; Liu, D. ADAMTS1 as potential prognostic biomarker promotes malignant invasion of glioma (2023), Int. J. Clin. Oncol., 28, 52-68.
Organisms: Homo sapiens
Function: physiological function (ADAMTS1 promotes malignant invasion of glioma. ADAMTS1 may affect the invasive phenotype of glioma stem cells by regulating Notch1-SOX2 signaling pathway, thereby promoting the invasive growth of glioma)
Source tissue: glioma cell
Application: diagnostics (ADAMTS1 is potential prognostic biomarker promotes malignant invasion of glioma)

Minns, A.F.; Qi, Y.; Yamamoto, K.; Lee, K.; Ahnstroem, J.; Santamaria, S. The C-terminal domains of ADAMTS1 contain exosites involved in its proteoglycanase activity (2023), J. Biol. Chem., 299, 103048.
Organisms: Homo sapiens
Natural substrates and products: aggrecan + H2O -> ?; versican + H2O -> ?
Substrates and products: biglycan + H2O -> ? (biglycan is a small leucine-rich proteoglycan); fluorescein-5(6)-carbonyl-Ala-Glu-Leu-Asn-Gly-Arg-Pro-Ile-Ser-Ile-Ala-Lys + H2O -> ?; versican + H2O -> ? (ADAMTS1 versicanase activity is approximately 1000fold lower than ADAMTS5 and 50fold lower than ADAMTS4)
KM: 0.0135 mM for fluorescein-5(6)-carbonyl-Ala-Glu-Leu-Asn-Gly-Arg-Pro-Ile-Ser-Ile-Ala-Lys (37°C, pH 7.45, wild-type enzyme)
kcat: 0.054 s-1 for fluorescein-5(6)-carbonyl-Ala-Glu-Leu-Asn-Gly-Arg-Pro-Ile-Ser-Ile-Ala-Lys (37°C, pH 7.45, wild-type enzyme)
kcat/KM: 3.4 mM-1 s-1 for versican (37°C, pH 7.45, wild-type enzyme); 42 mM-1 s-1 for fluorescein-5(6)-carbonyl-Ala-Glu-Leu-Asn-Gly-Arg-Pro-Ile-Ser-Ile-Ala-Lys (37°C, pH 7.45, wild-type enzyme)
Function: spacer and cysteine-rich domains as major determinants of ADAMTS1 versicanase activity. These C-terminal domains are involved in the proteolysis of aggrecan as well as biglycan, a small leucine-rich proteoglycan; physiological function (ADAMTS1 is involved in fertilization, cancer, cardiovascular development, and thoracic aneurysms)

Mead, T.J.; Bhutada, S.; Foulcer, S.J.; Peruzzi, N.; Nelson, C.M.; Seifert, D.E.; Larkin, J.; Tran-Lundmark, K.; Filmus, J.; Apte, S.S. Combined genetic-pharmacologic inactivation of tightly linked ADAMTS proteases in temporally specific windows uncovers distinct roles for versican proteolysis and glypican-6 in cardiac development (2024), Matrix Biol., 131, 1-16.
Organisms: Mus musculus
Natural substrates and products: versican + H2O -> ? (versican proteolysis in cardiac jelly at the canonical Glu441-Ala442 site is cooperatively mediated by ADAMTS1 and ADAMTS5 and required for proper ventricular cardiomyogenesis)
Substrates and products: versican + H2O -> ?
Function: malfunction (combined inactivation of ADAMTS1 and ADAMTS5 prior to 12.5 days of gestation leads to dramatic accumulation of versican-rich cardiac jelly and inhibits formation of compact and trabecular myocardium); physiological function (ADAMTS1 is a matrix-degrading metalloproteases. Versican proteolysis in cardiac jelly at the canonical Glu441-Ala442 site is cooperatively mediated by ADAMTS1 and ADAMTS5 and required for proper ventricular cardiomyogenesis)

Enzyme: EC 3.4.24.B11: ADAMTS1 endopeptidase.
Sabatine 2008, Protein: ADAMTS1 (Q9UHI8)
Sabatine 2008, Names used: ADAMTS1 matrix metalloproteinase
Rodriguez-Manzaneque 2009, Protein: ADAMTS1 (Q9UHI8)
Rodriguez-Manzaneque 2009, Names used: ADAMTS1
Diamantis 2000, Protein: Adamts1 (Q9WUQ1)
Pockert 2009, Protein: ADAMTS1 (Q9UHI8)
Pockert 2009, Names used: ADAMTS-1
Hamel 2008, Names used: ADAMTS1
Takizawa 2008, Names used: ADAMTS1
Demircan 2009, Names used: ADAMTS1
Hatipoglu 2009b, Names used: ADAMTS1
Brown 2010, Names used: ADAMTS1
Curry 2010, Names used: a disintegrin and metalloprotease with thrombospondin-like motifs; ADAMTS1
Gustavsson 2010, Names used: ADAM metallopeptidase; ADAMTS1; angiogenesis inhibitor
Keightley 2010, Names used: ADAMTS1
Casal 2010, Names used: ADAMTS1
Guo 2010, Names used: ADAMTS-1
Lu 2009, Names used: a disintegrin and metalloproteinase with thrombospondin motifs; ADAMTS1
Esselens 2010, Protein: ADAMTS1 (Q9UHI8) (ATS1_HUMAN)
Esselens 2010, Names used: ADAMTS1
Hohberg 2011, Names used: ADAMTS1
Yung 2010, Protein: ADAMTS1 (Q8NE26), ADAMTS1 (Q9UHI8)
Yung 2010, Names used: ADAM-metallopeptidase with thrombospondin type 1 motifs-1; ADAMTS-1
Hu 2011, Names used: ADAMTS1
Fu 2011, Names used: ADAMTS-1
Sayasith 2013, Protein: ADAMTS1 (A7MB07)
Sayasith 2013, Names used: a disintegrin and metalloproteinase with thrombospondin motifs 1; ADAMTS1
Inagaki 2014, Protein: ADAMTS1 (Q9UHI8)
Inagaki 2014, Names used: ADAMTS1
Hong-Brown 2015, Protein: Adamts1 (P97857)
Hong-Brown 2015, Names used: ADAMTS1
Tola 2018, Protein: ADAMTS1 (Q9UHI8)
Pehlivan 2016, Protein: ADAMTS1 (Q9UHI8)
Fernandez-Rodriguez 2016, Protein: Adamts1 (P97857)
Fernandez-Rodriguez 2016, Names used: A Disintegrin And Metalloprotease with ThromboSpondin Repeats 1; ADAMTS1
Silva 2016, Protein: ADAMTS1 (Q9UHI8)
Silva 2016, Names used: ADAMTS-1
Aydos 2019, Protein: ADAMTS1 (Q9UHI8)
Peris-Torres 2020, Protein: ADAMTS1 (Q9UHI8)
Peris-Torres 2020, Names used: ADAMTS1
Wang 2023, Protein: ADAMTS1 (Q9UHI8)
Wang 2023, Names used: ADAMTS1
Minns 2023, Protein: ADAMTS1 (Q9UHI8)
Minns 2023, Names used: ADAMTS1; disintegrin-like and metalloproteinase with thrombospondin type 1 motifs
Mead 2024, Protein: Adamts1 (P97857)
Mead 2024, Names used: ADAMTS1